sodium arsenite (part 12 of 66)
Homo sapiens, Comparative Toxicogenomics Database, MeSH C017947

- sodium arsenite promotes the reaction [FMR1 protein binds to CAPRIN1 protein] (PMID 33939924)
- sodium arsenite promotes the reaction [FNDC3A protein binds to CAPRIN1 protein] (PMID 33939924)
- sodium arsenite promotes the reaction [FRY protein binds to CAPRIN1 protein] (PMID 33939924)
- sodium arsenite promotes the reaction [GALNT2 protein binds to CAPRIN1 protein] (PMID 33939924)
- sodium arsenite promotes the reaction [GART protein binds to CAPRIN1 protein] (PMID 33939924)
- sodium arsenite promotes the reaction [GCC2 protein binds to CAPRIN1 protein] (PMID 33939924)
- sodium arsenite promotes the reaction [GNE protein binds to CAPRIN1 protein] (PMID 33939924)
- sodium arsenite promotes the reaction [GOSR1 protein binds to CAPRIN1 protein] (PMID 33939924)
- sodium arsenite promotes the reaction [GPR107 protein binds to CAPRIN1 protein] (PMID 33939924)
- sodium arsenite promotes the reaction [GPR156 protein binds to CAPRIN1 protein] (PMID 33939924)
- sodium arsenite promotes the reaction [GSPT1 protein binds to CAPRIN1 protein] (PMID 33939924)
- sodium arsenite promotes the reaction [GSTM2 protein binds to CAPRIN1 protein] (PMID 33939924)
- sodium arsenite promotes the reaction [H2AC18 protein binds to CAPRIN1 protein] (PMID 33939924)
- sodium arsenite promotes the reaction [H3C15 protein binds to CAPRIN1 protein] (PMID 33939924)
- sodium arsenite promotes the reaction [HADH protein binds to CAPRIN1 protein] (PMID 33939924)
- sodium arsenite promotes the reaction [HAUS5 protein binds to CAPRIN1 protein] (PMID 33939924)
- sodium arsenite promotes the reaction [HBA1 protein binds to CAPRIN1 protein] (PMID 33939924)
- sodium arsenite promotes the reaction [HCK protein binds to CAPRIN1 protein] (PMID 33939924)
- sodium arsenite promotes the reaction [HLA-C protein binds to CAPRIN1 protein] (PMID 33939924)
- sodium arsenite promotes the reaction [HMGB1 protein binds to CAPRIN1 protein] (PMID 33939924)
- sodium arsenite promotes the reaction [HNF1A protein binds to CAPRIN1 protein] (PMID 33939924)
- sodium arsenite promotes the reaction [HNRNPA3 protein binds to CAPRIN1 protein] (PMID 33939924)
- sodium arsenite promotes the reaction [HSD17B11 protein binds to CAPRIN1 protein] (PMID 33939924)
- sodium arsenite promotes the reaction [HUWE1 protein binds to CAPRIN1 protein] (PMID 33939924)
- sodium arsenite promotes the reaction [IGDCC3 protein binds to CAPRIN1 protein] (PMID 33939924)
- sodium arsenite promotes the reaction [IQCN protein binds to CAPRIN1 protein] (PMID 33939924)
- sodium arsenite promotes the reaction [ISYNA1 protein binds to CAPRIN1 protein] (PMID 33939924)
- sodium arsenite promotes the reaction [ITGB4 protein binds to CAPRIN1 protein] (PMID 33939924)
- sodium arsenite promotes the reaction [KIF5A protein binds to CAPRIN1 protein] (PMID 33939924)
- sodium arsenite promotes the reaction [KLF3-AS1 mRNA binds to CAPRIN1 protein] (PMID 33939924)
- sodium arsenite promotes the reaction [KNDC1 protein binds to CAPRIN1 protein] (PMID 33939924)
- sodium arsenite promotes the reaction [KRT8 protein binds to CAPRIN1 protein] (PMID 33939924)
- sodium arsenite promotes the reaction [LARS2 protein binds to CAPRIN1 protein] (PMID 33939924)
- sodium arsenite promotes the reaction [LATS1 protein binds to CAPRIN1 protein] (PMID 33939924)
- sodium arsenite promotes the reaction [LMAN2 protein binds to CAPRIN1 protein] (PMID 33939924)
- sodium arsenite promotes the reaction [LMF2 protein binds to CAPRIN1 protein] (PMID 33939924)
- sodium arsenite promotes the reaction [MAP1S protein binds to CAPRIN1 protein] (PMID 33939924)
- sodium arsenite promotes the reaction [MAP7D3 protein binds to CAPRIN1 protein] (PMID 33939924)
- sodium arsenite promotes the reaction [MED4 protein binds to CAPRIN1 protein] (PMID 33939924)
- sodium arsenite promotes the reaction [MRPL11 protein binds to CAPRIN1 protein] (PMID 33939924)
- sodium arsenite promotes the reaction [MRPL44 protein binds to CAPRIN1 protein] (PMID 33939924)
- sodium arsenite promotes the reaction [MRPL46 protein binds to CAPRIN1 protein] (PMID 33939924)
- sodium arsenite promotes the reaction [MRPS34 protein binds to CAPRIN1 protein] (PMID 33939924)
- sodium arsenite promotes the reaction [MSI2 protein binds to CAPRIN1 protein] (PMID 33939924)
- sodium arsenite promotes the reaction [MTAP protein binds to CAPRIN1 protein] (PMID 33939924)
- sodium arsenite promotes the reaction [MTHFD2 protein binds to CAPRIN1 protein] (PMID 33939924)
- sodium arsenite promotes the reaction [MTREX protein binds to CAPRIN1 protein] (PMID 33939924)
- sodium arsenite promotes the reaction [MVB12A protein binds to CAPRIN1 protein] (PMID 33939924)
- sodium arsenite promotes the reaction [MYH2 protein binds to CAPRIN1 protein] (PMID 33939924)
- sodium arsenite promotes the reaction [MYH7 protein binds to CAPRIN1 protein] (PMID 33939924)
- sodium arsenite promotes the reaction [MZT2B protein binds to CAPRIN1 protein] (PMID 33939924)
- sodium arsenite promotes the reaction [NCBP2 protein binds to CAPRIN1 protein] (PMID 33939924)
- sodium arsenite promotes the reaction [NDUFS3 protein binds to CAPRIN1 protein] (PMID 33939924)
- sodium arsenite promotes the reaction [NFATC4 protein binds to CAPRIN1 protein] (PMID 33939924)
- sodium arsenite promotes the reaction [NHEJ1 protein binds to CAPRIN1 protein] (PMID 33939924)
- sodium arsenite promotes the reaction [NHSL2 protein binds to CAPRIN1 protein] (PMID 33939924)
- sodium arsenite promotes the reaction [NIFK protein binds to CAPRIN1 protein] (PMID 33939924)
- sodium arsenite promotes the reaction [NNMT protein binds to CAPRIN1 protein] (PMID 33939924)
- sodium arsenite promotes the reaction [NUP85 protein binds to CAPRIN1 protein] (PMID 33939924)
- sodium arsenite promotes the reaction [NUP98 protein binds to CAPRIN1 protein] (PMID 33939924)
- sodium arsenite promotes the reaction [ORMDL3 protein binds to CAPRIN1 protein] (PMID 33939924)
- sodium arsenite promotes the reaction [PABPC4 protein binds to CAPRIN1 protein] (PMID 33939924)
- sodium arsenite promotes the reaction [PAFAH1B3 protein binds to CAPRIN1 protein] (PMID 33939924)
- sodium arsenite promotes the reaction [PBK protein binds to CAPRIN1 protein] (PMID 33939924)
- sodium arsenite promotes the reaction [PCDH11X protein binds to CAPRIN1 protein] (PMID 33939924)
- sodium arsenite promotes the reaction [PCYT1B protein binds to CAPRIN1 protein] (PMID 33939924)
- sodium arsenite promotes the reaction [PDIA3 protein binds to CAPRIN1 protein] (PMID 33939924)
- sodium arsenite promotes the reaction [PDXDC1 protein binds to CAPRIN1 protein] (PMID 33939924)
- sodium arsenite promotes the reaction [PFN2 protein binds to CAPRIN1 protein] (PMID 33939924)
- sodium arsenite promotes the reaction [PIGS protein binds to CAPRIN1 protein] (PMID 33939924)
- sodium arsenite promotes the reaction [PIK3R4 protein binds to CAPRIN1 protein] (PMID 33939924)
- sodium arsenite promotes the reaction [PLEC protein binds to CAPRIN1 protein] (PMID 33939924)
- sodium arsenite promotes the reaction [POLR2E protein binds to CAPRIN1 protein] (PMID 33939924)
- sodium arsenite promotes the reaction [PPIE protein binds to CAPRIN1 protein] (PMID 33939924)
- sodium arsenite promotes the reaction [PPP2CB protein binds to CAPRIN1 protein] (PMID 33939924)
- sodium arsenite promotes the reaction [PRKAR2A protein binds to CAPRIN1 protein] (PMID 33939924)
- sodium arsenite promotes the reaction [PRKCA protein binds to CAPRIN1 protein] (PMID 33939924)
- sodium arsenite promotes the reaction [PRRG1 protein binds to CAPRIN1 protein] (PMID 33939924)
- sodium arsenite promotes the reaction [PSMB7 protein binds to CAPRIN1 protein] (PMID 33939924)
- sodium arsenite promotes the reaction [PSMC2 protein binds to CAPRIN1 protein] (PMID 33939924)
- sodium arsenite promotes the reaction [PSMC6 protein binds to CAPRIN1 protein] (PMID 33939924)
- sodium arsenite promotes the reaction [PSME1 protein binds to CAPRIN1 protein] (PMID 33939924)
- sodium arsenite promotes the reaction [PTGES3 protein binds to CAPRIN1 protein] (PMID 33939924)
- sodium arsenite promotes the reaction [PTP4A1 protein binds to CAPRIN1 protein] (PMID 33939924)
- sodium arsenite promotes the reaction [PTPN23 protein binds to CAPRIN1 protein] (PMID 33939924)
- sodium arsenite promotes the reaction [PUM1 protein binds to CAPRIN1 protein] (PMID 33939924)
- sodium arsenite promotes the reaction [PYGB protein binds to CAPRIN1 protein] (PMID 33939924)
- sodium arsenite promotes the reaction [RANGAP1 protein binds to CAPRIN1 protein] (PMID 33939924)
- sodium arsenite promotes the reaction [RBM10 protein binds to CAPRIN1 protein] (PMID 33939924)
- sodium arsenite promotes the reaction [RELCH protein binds to CAPRIN1 protein] (PMID 33939924)
- sodium arsenite promotes the reaction [RNF40 protein binds to CAPRIN1 protein] (PMID 33939924)
- sodium arsenite promotes the reaction [ROCK1 protein binds to CAPRIN1 protein] (PMID 33939924)
- sodium arsenite promotes the reaction [RPL36A protein binds to CAPRIN1 protein] (PMID 33939924)
- sodium arsenite promotes the reaction [RPS21 protein binds to CAPRIN1 protein] (PMID 33939924)
- sodium arsenite promotes the reaction [RRBP1 protein binds to CAPRIN1 protein] (PMID 33939924)
- sodium arsenite promotes the reaction [RRP1B protein binds to CAPRIN1 protein] (PMID 33939924)
- sodium arsenite promotes the reaction [RTCB protein binds to CAPRIN1 protein] (PMID 33939924)
- sodium arsenite promotes the reaction [SART3 protein binds to CAPRIN1 protein] (PMID 33939924)
- sodium arsenite promotes the reaction [SCGN protein binds to CAPRIN1 protein] (PMID 33939924)
- sodium arsenite promotes the reaction [SCO2 protein binds to CAPRIN1 protein] (PMID 33939924)
- sodium arsenite promotes the reaction [SEC24C protein binds to CAPRIN1 protein] (PMID 33939924)
- sodium arsenite promotes the reaction [SEH1L protein binds to CAPRIN1 protein] (PMID 33939924)
- sodium arsenite promotes the reaction [SGTA protein binds to CAPRIN1 protein] (PMID 33939924)
- sodium arsenite promotes the reaction [SHLD3 protein binds to CAPRIN1 protein] (PMID 33939924)
- sodium arsenite promotes the reaction [SLC25A10 protein binds to CAPRIN1 protein] (PMID 33939924)
- sodium arsenite promotes the reaction [SLC25A13 protein binds to CAPRIN1 protein] (PMID 33939924)
- sodium arsenite promotes the reaction [SLC35F6 protein binds to CAPRIN1 protein] (PMID 33939924)
- sodium arsenite promotes the reaction [SNAP29 protein binds to CAPRIN1 protein] (PMID 33939924)
- sodium arsenite promotes the reaction [SNX12 protein binds to CAPRIN1 protein] (PMID 33939924)
- sodium arsenite promotes the reaction [SNX1 protein binds to CAPRIN1 protein] (PMID 33939924)
- sodium arsenite promotes the reaction [SRFBP1 protein binds to CAPRIN1 protein] (PMID 33939924)
- sodium arsenite promotes the reaction [STT3B protein binds to CAPRIN1 protein] (PMID 33939924)
- sodium arsenite promotes the reaction [SULT1A3 protein binds to CAPRIN1 protein] (PMID 33939924)
- sodium arsenite promotes the reaction [TBC1D15 protein binds to CAPRIN1 protein] (PMID 33939924)
- sodium arsenite promotes the reaction [TBC1D5 protein binds to CAPRIN1 protein] (PMID 33939924)
- sodium arsenite promotes the reaction [TGM2 protein binds to CAPRIN1 protein] (PMID 33939924)
- sodium arsenite promotes the reaction [TIMM29 protein binds to CAPRIN1 protein] (PMID 33939924)
- sodium arsenite promotes the reaction [TIMMDC1 protein binds to CAPRIN1 protein] (PMID 33939924)
- sodium arsenite promotes the reaction [TIPRL protein binds to CAPRIN1 protein] (PMID 33939924)
- sodium arsenite promotes the reaction [TJP1 protein binds to CAPRIN1 protein] (PMID 33939924)
- sodium arsenite promotes the reaction [TMEM11 protein binds to CAPRIN1 protein] (PMID 33939924)
- sodium arsenite promotes the reaction [TRAM1 protein binds to CAPRIN1 protein] (PMID 33939924)
- sodium arsenite promotes the reaction [TRIM47 protein binds to CAPRIN1 protein] (PMID 33939924)
- sodium arsenite promotes the reaction [TRIM56 protein binds to CAPRIN1 protein] (PMID 33939924)
- sodium arsenite promotes the reaction [TTI1 protein binds to CAPRIN1 protein] (PMID 33939924)
- sodium arsenite promotes the reaction [TTLL12 protein binds to CAPRIN1 protein] (PMID 33939924)
- sodium arsenite promotes the reaction [TTN protein binds to CAPRIN1 protein] (PMID 33939924)
- sodium arsenite promotes the reaction [TYMS protein binds to CAPRIN1 protein] (PMID 33939924)
- sodium arsenite promotes the reaction [UBAP2L protein binds to CAPRIN1 protein] (PMID 33939924)
- sodium arsenite promotes the reaction [UBE2M protein binds to CAPRIN1 protein] (PMID 33939924)
- sodium arsenite promotes the reaction [UBR2 protein binds to CAPRIN1 protein] (PMID 33939924)
- sodium arsenite promotes the reaction [UNC13B protein binds to CAPRIN1 protein] (PMID 33939924)
- sodium arsenite promotes the reaction [UNC13D protein binds to CAPRIN1 protein] (PMID 33939924)
- sodium arsenite promotes the reaction [VPS53 protein binds to CAPRIN1 protein] (PMID 33939924)
- sodium arsenite promotes the reaction [WASF2 protein binds to CAPRIN1 protein] (PMID 33939924)
- sodium arsenite promotes the reaction [WDR6 protein binds to CAPRIN1 protein] (PMID 33939924)
- sodium arsenite promotes the reaction [WWP1 protein binds to CAPRIN1 protein] (PMID 33939924)
- sodium arsenite promotes the reaction [XPC protein binds to CAPRIN1 protein] (PMID 33939924)
- sodium arsenite promotes the reaction [YARS1 protein binds to CAPRIN1 protein] (PMID 33939924)
- sodium arsenite promotes the reaction [YBX1 protein binds to CAPRIN1 protein] (PMID 33939924)
- [sodium arsenite results in increased abundance of Arsenic] which results in decreased expression of CAPRIN2 mRNA (PMID 39836092)
- [[sodium arsenite results in increased abundance of Arsenic] co-treated with [manganese chloride results in increased abundance of Manganese]] results in decreased expression of CARD10 mRNA (PMID 39836092)
- sodium arsenite results in decreased expression of and affects the splicing of CARF mRNA (PMID 25879800)
- [CARM1 mutant form co-treated with sodium arsenite] results in increased expression of MB mRNA (PMID 23699174)
- [CARM1 mutant form co-treated with sodium arsenite] results in increased expression of PRDX3 mRNA (PMID 23699174)
- [CARM1 mutant form co-treated with sodium arsenite] results in increased expression of TRAPPC6A mRNA (PMID 23699174)
- CARM1 mutant form inhibits the reaction [sodium arsenite results in decreased expression of EPHX2 mRNA] (PMID 23699174)
- CARM1 mutant form inhibits the reaction [sodium arsenite results in decreased expression of KRT1 mRNA] (PMID 23699174)
- CARM1 mutant form inhibits the reaction [sodium arsenite results in increased expression of FTH1 mRNA] (PMID 23699174)
- CARM1 mutant form inhibits the reaction [sodium arsenite results in increased expression of FTH1 protein] (PMID 23699174)
- CARM1 mutant form promotes the reaction [sodium arsenite results in increased expression of FTH1 mRNA] (PMID 23699174)
- CARM1 mutant form promotes the reaction [sodium arsenite results in increased expression of GCLC mRNA] (PMID 23699174)
- CARM1 mutant form promotes the reaction [sodium arsenite results in increased expression of HSP90AA1 mRNA] (PMID 23699174)
- CARM1 mutant form promotes the reaction [sodium arsenite results in increased expression of SPINK1 mRNA] (PMID 23699174)
- CARM1 protein results in decreased susceptibility to sodium arsenite (PMID 23699174)
- [[sodium arsenite results in increased abundance of Arsenic] co-treated with [manganese chloride results in increased abundance of Manganese]] results in decreased expression of CARMIL1 mRNA (PMID 39836092)
- [sodium arsenite results in increased abundance of Arsenic] which results in decreased expression of CARMIL1 mRNA (PMID 39836092)
- [sodium arsenite results in increased abundance of Arsenic] which results in decreased expression of CARS2 mRNA (PMID 39836092)
- [[sodium arsenite results in increased abundance of Arsenic] co-treated with [manganese chloride results in increased abundance of Manganese]] results in decreased expression of CASK mRNA (PMID 39836092)
- [sodium arsenite results in increased abundance of Arsenic] which results in decreased expression of CASK mRNA (PMID 39836092)
- [sodium arsenite results in increased abundance of Arsenic] which results in decreased expression of CASKIN2 mRNA (PMID 39836092)
- MIR150 promotes the reaction [sodium arsenite results in increased expression of and results in increased cleavage of CASP1 protein] (PMID 38689138)
- MIR150 promotes the reaction [sodium arsenite results in increased expression of CASP1 mRNA] (PMID 38689138)
- MIR425 inhibits the reaction [[sodium arsenite results in increased abundance of Arsenic] which results in increased cleavage of CASP1 protein] (PMID 38056122)
- SOCS1 protein inhibits the reaction [sodium arsenite results in increased expression of and results in increased cleavage of CASP1 protein] (PMID 38689138)
- SOCS1 protein inhibits the reaction [sodium arsenite results in increased expression of CASP1 mRNA] (PMID 38689138)
- sodium arsenite results in increased expression of and results in increased cleavage of CASP1 protein (PMID 38689138)
- [sodium arsenite co-treated with Cadmium Chloride co-treated with chromic oxide co-treated with chromous chloride co-treated with lead acetate] results in increased expression of CASP10 mRNA (PMID 12634122)
- HSPA5 protein affects the reaction [sodium arsenite results in increased cleavage of CASP12 protein] (PMID 33241020)
- 2-(2-amino-3-methoxyphenyl)-4H-1-benzopyran-4-one inhibits the reaction [sodium arsenite results in increased expression of CASP3 mRNA] (PMID 35142421)
- 2-(2-amino-3-methoxyphenyl)-4H-1-benzopyran-4-one inhibits the reaction [sodium arsenite results in increased expression of CASP3 protein] (PMID 35142421)
- 2-(2-amino-3-methoxyphenyl)-4H-1-benzopyran-4-one inhibits the reaction [sodium arsenite results in increased expression of CASP3 protein modified form] (PMID 35142421)
- 2-tert-butylhydroquinone inhibits the reaction [sodium arsenite results in increased activity of CASP3 protein] (PMID 26878773)
- [[ABT-737 co-treated with Benzo(a)pyrene] co-treated with [sodium arsenite results in increased abundance of Arsenic]] results in decreased cleavage of CASP3 protein (PMID 32802178)
- Acetylcysteine inhibits the reaction [[sodium arsenite co-treated with Vitamin K 3] results in increased activity of CASP3 protein] (PMID 19082730)
- Acetylcysteine inhibits the reaction [sodium arsenite results in increased cleavage of CASP3 protein] (PMID 19536524, 32506763, 34861471)
- AKT activator SC79 inhibits the reaction [Lapatinib inhibits the reaction [sodium arsenite results in increased expression of CASP3 protein]] (PMID 32890875)
- bafilomycin A1 promotes the reaction [sodium arsenite results in increased cleavage of CASP3 protein] (PMID 38678786)
- Buthionine Sulfoximine promotes the reaction [sodium arsenite results in increased expression of and results in increased cleavage of CASP3 protein] (PMID 35298964)
- CASP3 protein affects the susceptibility to sodium arsenite (PMID 23219847)
- Curcumin inhibits the reaction [sodium arsenite results in increased cleavage of CASP3 protein] (PMID 23710286)
- [delphinidin results in increased susceptibility to sodium arsenite] which results in increased cleavage of CASP3 protein (PMID 30125548)
- EIF4E protein modified form inhibits the reaction [sodium arsenite results in increased activity of CASP3 protein] (PMID 25923732)
- HTS 466284 inhibits the reaction [sodium arsenite results in increased expression of CASP3 mRNA] (PMID 35142421)
- HTS 466284 inhibits the reaction [sodium arsenite results in increased expression of CASP3 protein] (PMID 35142421)
- HTS 466284 inhibits the reaction [sodium arsenite results in increased expression of CASP3 protein modified form] (PMID 35142421)
- Lapatinib inhibits the reaction [sodium arsenite results in increased expression of CASP3 protein] (PMID 32890875)
- Lithium inhibits the reaction [sodium arsenite results in increased activity of CASP3 protein] (PMID 17849503)
- MCL1 protein affects the reaction [[[ABT-737 co-treated with Benzo(a)pyrene] co-treated with [sodium arsenite results in increased abundance of Arsenic]] results in decreased cleavage of CASP3 protein] (PMID 32802178)
- MCL1 protein inhibits the reaction [Sirolimus inhibits the reaction [[[ABT-737 co-treated with Benzo(a)pyrene] co-treated with [sodium arsenite results in increased abundance of Arsenic]] results in decreased cleavage of CASP3 protein]] (PMID 32802178)
- MCL1 protein inhibits the reaction [Wortmannin inhibits the reaction [[[ABT-737 co-treated with Benzo(a)pyrene] co-treated with [sodium arsenite results in increased abundance of Arsenic]] results in decreased cleavage of CASP3 protein]] (PMID 32802178)
- MCL1 protein promotes the reaction [[[ABT-737 co-treated with Benzo(a)pyrene] co-treated with [sodium arsenite results in increased abundance of Arsenic]] results in decreased cleavage of CASP3 protein] (PMID 32802178)
- monoisoamyl-2,3-dimercaptosuccinate inhibits the reaction [sodium arsenite results in increased activity of CASP3 protein] (PMID 23681673)
- monoisoamyl-2,3-dimercaptosuccinate inhibits the reaction [sodium arsenite results in increased expression of CASP3 mRNA] (PMID 19615344)
- NBR1 protein affects the reaction [sodium arsenite results in increased cleavage of CASP3 protein] (PMID 38678786)
- NBR1 protein inhibits the reaction [sodium arsenite results in increased cleavage of CASP3 protein] (PMID 38678786)
- NFE2L1 protein alternative form inhibits the reaction [[sodium arsenite results in increased abundance of Arsenic] which results in increased cleavage of CASP3 protein] (PMID 32188015)
- NFE2L2 protein affects the reaction [sodium arsenite results in decreased cleavage of CASP3 protein] (PMID 33261869)
- pterostilbene inhibits the reaction [sodium arsenite results in increased expression of CASP3 protein] (PMID 31139082)
- pyrazolanthrone inhibits the reaction [sodium arsenite results in increased cleavage of CASP3 protein] (PMID 34861471)
- Roscovitine inhibits the reaction [sodium arsenite results in increased cleavage of CASP3 protein] (PMID 18501396)
- SB 203580 inhibits the reaction [Lapatinib inhibits the reaction [sodium arsenite results in increased expression of CASP3 protein]] (PMID 32890875)
- SB 216763 inhibits the reaction [sodium arsenite results in increased activity of CASP3 protein] (PMID 17849503)
- Sirolimus inhibits the reaction [[[ABT-737 co-treated with Benzo(a)pyrene] co-treated with [sodium arsenite results in increased abundance of Arsenic]] results in decreased cleavage of CASP3 protein] (PMID 32802178)
- [sodium arsenite co-treated with FASLG protein] results in increased cleavage of CASP3 protein (PMID 18977016)
- [sodium arsenite co-treated with Hydrogen Peroxide] results in increased cleavage of CASP3 protein (PMID 18977016)
- [sodium arsenite co-treated with monomethylarsonic acid co-treated with Cacodylic Acid] affects the expression of CASP3 mRNA (PMID 23192986)
- [sodium arsenite co-treated with Vitamin K 3] results in increased activity of CASP3 protein (PMID 19082730)
- sodium arsenite results in decreased expression of and results in increased cleavage of CASP3 protein (PMID 34861471)
- [sodium arsenite results in increased abundance of Arsenic] which results in increased cleavage of CASP3 protein (PMID 32188015, 33921748, 38056122)
- [sodium arsenite results in increased abundance of arsenite] which results in increased activity of CASP3 protein (PMID 34453993)
- [sodium arsenite results in increased abundance of arsenite] which results in increased cleavage of CASP3 protein (PMID 38630284)
- sodium arsenite results in increased expression of and results in increased activity of CASP3 protein (PMID 28512695)
- sodium arsenite results in increased expression of and results in increased cleavage of CASP3 protein (PMID 35298964)
- TGFB1 protein promotes the reaction [sodium arsenite results in increased expression of CASP3 mRNA] (PMID 35142421)
- TGFB1 protein promotes the reaction [sodium arsenite results in increased expression of CASP3 protein] (PMID 35142421)
- TGFB1 protein promotes the reaction [sodium arsenite results in increased expression of CASP3 protein modified form] (PMID 35142421)
- TP53 protein inhibits the reaction [sodium arsenite results in increased cleavage of CASP3 protein] (PMID 16614167)
- USP7 protein affects the reaction [[[ABT-737 co-treated with Benzo(a)pyrene] co-treated with [sodium arsenite results in increased abundance of Arsenic]] results in decreased cleavage of CASP3 protein] (PMID 32802178)
- Wortmannin inhibits the reaction [[[ABT-737 co-treated with Benzo(a)pyrene] co-treated with [sodium arsenite results in increased abundance of Arsenic]] results in decreased cleavage of CASP3 protein] (PMID 32802178)
- [[sodium arsenite results in increased abundance of Arsenic] co-treated with [manganese chloride results in increased abundance of Manganese]] results in increased expression of CASP4 mRNA (PMID 39836092)
- [sodium arsenite results in increased abundance of Arsenic] which results in increased expression of CASP4 mRNA (PMID 39836092)
- [sodium arsenite co-treated with Tretinoin] results in decreased expression of CASP6 protein (PMID 39571964)
- EIF4E protein modified form inhibits the reaction [sodium arsenite results in increased activity of CASP7 protein] (PMID 25923732)
- Acetylcysteine inhibits the reaction [sodium arsenite results in increased cleavage of CASP8 protein] (PMID 32506763)
- bafilomycin A1 promotes the reaction [sodium arsenite results in increased cleavage of CASP8 protein] (PMID 38678786)
- [delphinidin results in increased susceptibility to sodium arsenite] which results in increased cleavage of CASP8 protein (PMID 30125548)
- NBR1 protein affects the reaction [sodium arsenite results in increased cleavage of CASP8 protein] (PMID 38678786)
- NBR1 protein inhibits the reaction [sodium arsenite results in increased cleavage of CASP8 protein] (PMID 38678786)
- sodium arsenite promotes the reaction [TNFRSF10B protein binds to FADD protein binds to CASP8 protein] (PMID 32506763)
- [[sodium arsenite results in increased abundance of Arsenic] co-treated with [manganese chloride results in increased abundance of Manganese]] results in increased expression of CASP8 mRNA (PMID 39836092)
- [sodium arsenite results in increased abundance of Arsenic] which results in increased cleavage of CASP8 protein (PMID 33921748)
- [sodium arsenite results in increased abundance of Arsenic] which results in increased expression of CASP8 mRNA (PMID 39836092)
- sodium arsenite results in increased expression of and results in increased cleavage of CASP8 protein (PMID 32506763)
- 2-(2-amino-3-methoxyphenyl)-4H-1-benzopyran-4-one inhibits the reaction [sodium arsenite results in increased expression of CASP9 mRNA] (PMID 35142421)
- 2-(2-amino-3-methoxyphenyl)-4H-1-benzopyran-4-one inhibits the reaction [sodium arsenite results in increased expression of CASP9 protein] (PMID 35142421)
- 2-(2-amino-3-methoxyphenyl)-4H-1-benzopyran-4-one inhibits the reaction [sodium arsenite results in increased expression of CASP9 protein modified form] (PMID 35142421)
- Acetylcysteine inhibits the reaction [[sodium arsenite co-treated with Vitamin K 3] results in increased activity of CASP9 protein] (PMID 19082730)
- [acetyl-leucyl-glutamyl-histidyl-aspartal results in decreased activity of CASP9 protein] which results in decreased susceptibility to sodium arsenite (PMID 23219847)
- CASP9 protein affects the susceptibility to sodium arsenite (PMID 23219847)
- [delphinidin results in increased susceptibility to sodium arsenite] which results in increased cleavage of CASP9 protein (PMID 30125548)
- HTS 466284 inhibits the reaction [sodium arsenite results in increased expression of CASP9 mRNA] (PMID 35142421)
- HTS 466284 inhibits the reaction [sodium arsenite results in increased expression of CASP9 protein] (PMID 35142421)
- HTS 466284 inhibits the reaction [sodium arsenite results in increased expression of CASP9 protein modified form] (PMID 35142421)
- monoisoamyl-2,3-dimercaptosuccinate inhibits the reaction [sodium arsenite results in increased activity of CASP9 protein] (PMID 23681673)
- [sodium arsenite co-treated with Vitamin K 3] results in increased activity of CASP9 protein (PMID 19082730)
- [sodium arsenite results in increased abundance of Arsenic] which results in increased cleavage of CASP9 protein (PMID 33921748)
- sodium arsenite results in increased cleavage of and results in increased activity of CASP9 protein (PMID 23219847)
- tetramethylpyrazine inhibits the reaction [sodium arsenite results in decreased expression of CASP9 protein] (PMID 26404762)
- TGFB1 protein promotes the reaction [sodium arsenite results in increased expression of CASP9 mRNA] (PMID 35142421)
- TGFB1 protein promotes the reaction [sodium arsenite results in increased expression of CASP9 protein] (PMID 35142421)
- TGFB1 protein promotes the reaction [sodium arsenite results in increased expression of CASP9 protein modified form] (PMID 35142421)
- [sodium arsenite results in increased abundance of Arsenic] which results in increased expression of CAST protein (PMID 31398423)
- [[sodium arsenite results in increased abundance of Arsenic] co-treated with [manganese chloride results in increased abundance of Manganese]] results in increased expression of CASZ1 mRNA (PMID 39836092)
- [sodium arsenite results in increased abundance of Arsenic] which results in increased expression of CASZ1 mRNA (PMID 39836092)
- 2-tert-butylhydroquinone inhibits the reaction [sodium arsenite results in decreased activity of CAT protein] (PMID 26878773)
- [Amitrole results in decreased activity of CAT protein] which results in increased susceptibility to sodium arsenite (PMID 21266531)
